Relations of Homo sapiens beta-casochemotide-1 in Recon X, through Pathway Commons
Pathway Commons derived these pairs by rule from the database's reactions. Any PMIDs belong to those reactions, and may not test the pair.

beta-casochemotide-1 reacts with L-isoleucine [PMID 10969042, 11815627].